5-Formyl-H4MPT (cpd00936) in ModelSEED biochemistry

formula C31H42N6O17P, charge -3, mass 801.0; SMILES C[C@@H]1Nc2nc(N)[nH]c(=O)c2N(C=O)[C@H]1[C@@H](C)Nc1ccc(C[C@H](O)[C@H](O)[C@H](O)CO[C@H]2O[C@H](COP(=O)([O-])O[C@@H](CCC(=O)[O-])C(=O)[O-])[C@@H](O)[C@H]2O)cc1; InChIKey RMPHWTMYCVTPKB-ZQPYBXQSSA-K

Synonyms: 5-Formyl-5,6,7,8-tetrahydromethanopterin; 5-formyl-5,6,7,8-tetrahydromethanopterin; 5-formyl-THMPT; 5-formyl-tetrahydromethanopterin; N5-formyl-5,6,7,8-tetrahydromethanopterin; formyl-H4MPT

KEGG C01274; MetaCyc FORMYL-THMPT

Formed in:
- H2O + 5,10-Methenyltetrahydromethanopterin <=> H+ + 5-Formyl-H4MPT (rxn02480, EC 3.5.4.27)
- H+ + H4MPT + Formyl-methanofurans <=> 5-Formyl-H4MPT + Methanofurans (rxn17445, EC 2.3.1.101)
Consumed in:
- Methanofuran + 5-Formyl-H4MPT => H+ + Formylmethanofuran + H4MPT (rxn02431, EC 2.3.1.101)
- H2O + 5-Formyl-H4MPT => Formate + H+ + H4MPT (rxn23815)